CHMP4C (Homo sapiens): relations recorded in PhosphoSitePlus

CHMP4C has its phosphorylation controlled by AURKB [PMID 20736484, 22422861, 22724069, 23312004, 25159151, 27251275 and 2 more].